Protein: CDK3 (cyclin dependent kinase 3)
Species: Homo sapiens
Database: PhosphoSitePlus regulatory sites
Protein type: Cell cycle regulation; EC 2.7.11.22; KINASE; Kinase, protein; Protein kinase, CMGC; Protein kinase, Ser/Thr (non-receptor)
UniProt: Q00526

Modified sites with a known effect (1):
- Y15 phosphorylation: EKIGEGTyGVVYKAK | domain Pkinase | function: enzymatic activity, inhibited | process: cell cycle regulation; cell growth, inhibited; transcription, inhibited | PMID 38014992
